Organism: Homo sapiens

Regulation collected from pathway and interaction resources:
- hsa-miR-122a;hsa-miR-122 targets the mRNA of [this gene product] [miRTarBase; PMID 19296470]

Intercellular roles and location: intracellular

Target: NFATC2IP
Identifier: Q8NCF5
Protein name: NFATC2-interacting protein